sid4 (ZFIN:ZDB-GENE-050726-3)
Organism: Danio rerio
Type: Gene Ontology causal activity model

Annotated activities:
- sid4 has extracellular matrix binding [PMID 15936329]
- sid4 has identical protein binding [PMID 18296487]
- sid4 acts causally upstream of or within anatomical structure morphogenesis [PMID 15936329]
- sid4 has protein binding [PMID 18296487]